Pathway figure: Biosynthetic pathway of Plasmalogens
Paper: Plasmalogens and Alzheimer’s disease: a review. Xiao Q. Su, et al. Lipids Health Dis. 2019;18:100. PMC6466717, F2
Candidate Homo sapiens genes, from OCR of the figure and alias matching: ACY1, FAR2, FAR1

Caption: Biosynthetic pathway of Plasmalogens. Abbreviations: DHAP, dihydroxyacetone phosphate; DHAPAT, dihydroxyacetone phosphate acyltransferase; DHAP, dihydroxyacetone phosphate; ADHAP-S, alkyl dihydroxyacetone phosphate synthase; FAR1/2, acyl-CoA reductase 1 and 2
